Left side:
- 5-hydroxy-4-(hydroxymethyl)-7-methoxy-6-methylphthalide: CHEBI:232448; formula C11H12O5, charge 0; SMILES COc1c(C)c(O)c(CO)c2c1C(=O)OC2
- reduced [NADPH--hemoprotein reductase]: GENERIC:11964; reactive part FMNH2 (CHEBI:57618)
- O2 [dioxygen]: CHEBI:15379; formula O2, charge 0; SMILES O=O
Right side:
- cyclopolic acid: CHEBI:232449; formula C11H12O6, charge 0; SMILES COc1c(C)c(O)c(CO)c2c1C(=O)OC2O
- oxidized [NADPH--hemoprotein reductase]: GENERIC:11965; reactive part FMN (CHEBI:58210)
- H2O [water]: CHEBI:15377; formula H2O, charge 0; SMILES O
- H(+) [hydron]: CHEBI:15378; formula H, charge 1; SMILES [H+]
Reaction SMILES (left to right): COC1=C2C(=O)OCC2=C(CO)C(O)=C1C.CC1=C(C)C=C2C(=C1)NC1=C(NC(=O)NC1=O)N2C[C@H](O)[C@H](O)[C@H](O)COP(=O)([O-])[O-].O=O>>COC1=C2C(=O)OC(O)C2=C(CO)C(O)=C1C.CC1=C(C)C=C2C(=C1)/N=C1/C(=O)[N-]C(=O)N=C1N2C[C@H](O)[C@H](O)[C@H](O)COP(=O)([O-])[O-].[H]O[H].[H+]
Status: approved, chemically balanced.

Enzymes curated in Swiss-Prot (1 proteins, 1 organisms):
- Annulohypoxylon moriforme (Filamentous fungus) (Hypoxylon moriforme): mfmF, Cytochrome P450 monooxygenase mfmF (P9WEG5; physiological direction left-to-right; experimental; PMID:38404388)

Literature: PMID:38404388

These participants make up RHEA:82667: 5-hydroxy-4-(hydroxymethyl)-7-methoxy-6-methylphthalide + reduced [NADPH--hemoprotein reductase] + O2 = cyclopolic acid + oxidized [NADPH--hemoprotein reductase] + H2O + H(+)
